Type: synthetic organic

Targets:
- MMP10 [MMP10] (inhibitor, inhibition; pIC50 7.8; human; PMID 25686022)
- MMP3 [MMP3] (inhibitor, inhibition; pIC50 7.9; human; PMID 25686022)

Ligand: CM-352